NCAPG: pathway-derived functional interactions
Reactome functional interaction network. Organism: Homo sapiens.

- NCAPG is acted on by [activation] AURKB.
- NCAPG is acted on by [catalysis] CCNB1, CCNB2, CDK1, CSNK2A1, CSNK2A2, CSNK2B.
- NCAPG is functionally linked, without direction, to [same complex] NCAPD2, NCAPH, SMC2, SMC4.